Type: protein
Organism: Homo sapiens

Targets:
1. [this protein] stabilizes SPTAN1. PMID 19102630
2. [this protein] is a component of D1-D2-G-X3 complex (complex). PMID 18212739
3. [this protein] is a component of Fanconi anemia core complex (complex). PMID 17396147

Regulator: FANCG
Identifier: O15287
Protein name: Fanconi anemia group G protein